ANKZF1 (ankyrin repeat and zinc finger domain containing 1)
Signalling relations curated in SPIKE. Organism: Homo sapiens.

Interacts with: CTTN (Y2H) [PMID 16169070, 17145710]; NRSN2 (Y2H) [PMID 16169070, 17145710]; AURKB (Y2H) [PMID 16169070, 17145710]; CA2 (Y2H) [PMID 16169070, 17145710]